MNXR172591: reaction in the MetaNetX namespace

Reaction: 5'-Phospho-G-U-A-U-(T)-3'-DABCYL (MNXM1100028) + 5'-FAM-U-A-A-(2'-OH)-C-A-3' (MNXM1100029) = AK88 (MNXM1100030) + H2O (WATER)
Not balanced or not checked.
Compounds:
- 5'-Phospho-G-U-A-U-(T)-3'-DABCYL (MNXM1100028; sabiorkM:30629)
- 5'-FAM-U-A-A-(2'-OH)-C-A-3' (MNXM1100029; sabiorkM:30630)
- AK88 (MNXM1100030; sabiorkM:30631)
- H2O (WATER; mnx:WATER), H2O, charge 0, SMILES [H]O[H]
EC numbers: 3.1

The same reaction in each source database:
- SABIO-RK 14765: H2O + AK88 = 5'-Phospho-G-U-A-U-(T)-3'-DABCYL + 5'-FAM-U-A-A-(2'-OH)-C-A-3'
